Succinate dehydrogenase [ubiquinone] cytochrome b small subunit, mitochondrial (SDH4, YDR178W, UniProt P37298); also called CybS, Succinate-ubiquinone reductase membrane anchor subunit

Organism: Saccharomyces cerevisiae S288C
Location: Mitochondrion inner membrane; Multi-pass membrane protein
General function: Involved in heme binding
Specific function: Membrane-anchoring subunit of succinate dehydrogenase (SDH) that is involved in system II of the mitochondrial electron transport chain and is responsible for transferring electrons from succinate to ubiquinone (coenzyme Q). SDH3 and SDH4 form the membrane dimer that anchors the catalytic dimer formed by SDH1 and SDH2 to the matrix surface of the mitochondrial inner membrane. Electrons originating from the catalytic dimer enter the membrane dimer for ubiquinone reduction

Gene Ontology
Component: cell part; membrane part; intrinsic to membrane; integral to membrane; envelope; organelle envelope; mitochondrial envelope
Function: cation binding; metal ion binding; transition metal ion binding; heme binding; iron ion binding; binding; ion binding
Process: acetyl-CoA catabolic process; tricarboxylic acid cycle; cellular metabolic process; cofactor metabolic process; coenzyme metabolic process; metabolic process; acetyl-CoA metabolic process

References
PMID 8120006, PMID 9169867, PMID 17322287, PMID 11279023, PMID 11803020, PMID 14562106, PMID 14672930, PMID 17208193, PMID 14672929